MNXR186903: reaction in the MetaNetX namespace

Reaction: a mycolipanoate (MNXM164471) + ACP (MNXM740696) = Mycolipanoyl-MSL3 (MNXM744368) + H2O (WATER)
Not balanced or not checked.

The same reaction in each source database:
- ModelSEED rxn46495: H2O + Mycolipanoyl-MSL3 = H+ + ACP + Mycolipanoic-Acids
